EC 1.12.7.2: ferredoxin hydrogenase

Reaction catalysed:
- H2 + 2 oxidized [2Fe-2S]-[ferredoxin] = 2 reduced [2Fe-2S]-[ferredoxin] + 2 H(+)
Other names: bidirectional hydrogenase; H2 oxidizing hydrogenase; H2 producing hydrogenase; hydrogenase; hydrogenase (ferredoxin); hydrogenase I; hydrogenase II; hydrogenlyase; hydrogen-lyase; uptake hydrogenase
Comments:
- Can use molecular hydrogen for the reduction of a variety of substances.
- Formerly EC 1.12.1.1, EC 1.12.7.1, EC 1.18.3.1, EC 1.18.99.1 and EC 1.98.1.1.
Class: Oxidoreductases (EC 1.-.-.-) > Acting on hydrogen as donors (EC 1.12.-.-) > With an iron-sulfur protein as acceptor (EC 1.12.7.-)
Rhea reactions: H2 + 2 oxidized [2Fe-2S]-[ferredoxin] = 2 reduced [2Fe-2S]-[ferredoxin] + 2 H(+) (RHEA:17445)
Cofactors recorded on its proteins: [4Fe-4S] cluster (4), Fe(2+) (3), Ni(2+) (2), [2Fe-2S] cluster (1)

Swiss-Prot proteins (8 in 4 organisms):
- Clostridium pasteurianum: P29166
- Nitratidesulfovibrio oxamicus (strain Monticello) (Desulfovibrio vulgaris subsp. oxamicus): hydA (P13629), hydB (P13628)
- Nitratidesulfovibrio vulgaris (strain ATCC 29579 / DSM 644 / CCUG 34227 / NCIMB 8303 / VKM B-1760 / Hildenborough) (Desulfovibrio vulgaris): hydA (P07598), hydB (P07603)
- Pyrococcus furiosus (strain ATCC 43587 / DSM 3638 / JCM 8422 / Vc1): mbhJ (Q8U0Z8), mbhL (Q8U0Z6), mbhK (Q8U0Z7)
